# L-Tryptophan + L-Proline + 2 ATP <=> Brevianamide F + 2 AMP + 2 Diphosphate
KEGG reaction R10661

Equation:
L-Tryptophan + L-Proline + 2 ATP <=> Brevianamide F + 2 AMP + 2 Diphosphate

Compounds:
* ATP (C00002, C10H16N5O13P3)
* Diphosphate (C00013, H4P2O7)
* AMP (C00020, C10H14N5O7P)
* L-Tryptophan (C00078, C11H12N2O2)
* L-Proline (C00148, C5H9NO2)
* Brevianamide F (C20563, C16H17N3O2)

Substrate-product pairs:
* L-Tryptophan / Brevianamide F (RC03348)
* L-Proline / Brevianamide F (RC03349)

Pathways:
* Staurosporine biosynthesis (map00404)
* Metabolic pathways (map01100)
* Biosynthesis of secondary metabolites (map01110)

Modules:
* Fumitremorgin alkaloid biosynthesis, tryptophan + proline => fumitremorgin C/A (M00786)

Orthologs:
* brevianamide F synthase (FTMA, K18281)

Comment:
* cyclo(L-Trp-L-Pro) synthase
